Relations of Homo sapiens MIR1248 in Comparative Toxicogenomics Database, through Pathway Commons

MIR1248 is affected by Licochalcone B [PMID 33647349]; Silver [PMID 24974767]; doxorubicin [PMID 29803840].